Organism: Saccharomyces cerevisiae S288C
Assembly: Heterodimer

Components:
PHO85 (Cyclin-dependent protein kinase PHO85, UniProt P17157), 1 copy
PCL9 (PHO85 cyclin-9, UniProt Q12477), 1 copy

EC: 2.7.11.22
Rhea reactions: RHEA:17989, RHEA:46608
Evidence: physical interaction evidence used in manual assertion (ECO:0000353); intact:EBI-1150974

Complex: PCL9-PHO85 kinase complex
Complex Portal accession: CPX-1697
Also called: Pho85/Pcl9 complex; Pcl9-Pho85 complex; Pcl9/Pho85 complex; Pho85-Pcl9 complex

Active in the M/G1 phase of the cell cycle.

Gene Ontology: cyclin-dependent protein kinas (GO:0000307); cyclin-dependent protein kinas (GO:0004693); regulation of DNA-templated transcription (GO:0006355); G1/S transition of mitotic cell cycle (GO:0000082)